ASCL1 (achaete-scute complex homolog 1 (Drosophila))
Signalling relations curated in SPIKE. Organism: Homo sapiens.

Upstream: PAX6 inhibits (-) ASCL1 by transcription regulation. In the optic vesicle [Philips 2005, PMID 15733660]
Upstream: TLX1 regulates (effect not stated) ASCL1 by transcription regulation [Riz 2009, PMID 19250647]
Upstream: SOX10 activates (+) ASCL1 by transcription regulation [Kim 2003, PMID 12691661]
Interacts with: TCF4 (Y2H) [PMID 17145710]; TCF3 (Y2H) [PMID 17145710]